Organism: Helicobacter pylori (strain Shi470)

Sub-pathway: (S)-dihydroorotate from bicarbonate
Step 2 of 3: Aspartate carbamoyltransferase catalytic subunit, gene pyrB (HPSH_01890), UniProt B2USJ6, EC 2.1.3.2
  carbamoyl phosphate + L-aspartate = N-carbamoyl-L-aspartate + phosphate + H(+) [RHEA:20013]
  Function: Catalyzes the condensation of carbamoyl phosphate and aspartate to form carbamoyl aspartate and inorganic phosphate, the committed step in the de novo pyrimidine nucleotide biosynthesis pathway.
  Evidence for the pathway: by sequence model
Step 3 of 3: Dihydroorotase, gene pyrC (HPSH_03970), UniProt B2UTP7, EC 3.5.2.3
  (S)-dihydroorotate + H2O = N-carbamoyl-L-aspartate + H(+) [RHEA:24296]
  Cofactors: Zn(2+)
  Evidence for the pathway: by sequence model

Sub-pathway: orotate from (S)-dihydroorotate (quinone route)
Step 1 of 1: Dihydroorotate dehydrogenase (quinone), gene pyrD (HPSH_02255), UniProt B2USR9, EC 1.3.5.2
  (S)-dihydroorotate + a quinone = orotate + a quinol [RHEA:30187]
  Cofactors: FMN
  Location: Cell membrane; Peripheral membrane protein
  Evidence for the pathway: by sequence model

Sub-pathway: UMP from orotate
Step 1 of 2: Orotate phosphoribosyltransferase, gene pyrE (HPSH_06515), UniProt B2UV21, EC 2.4.2.10
  orotidine 5'-phosphate + diphosphate = orotate + 5-phospho-alpha-D-ribose 1-diphosphate [RHEA:10380]
  Cofactors: Mg(2+)
  Evidence for the pathway: by sequence model
Step 2 of 2: Orotidine 5'-phosphate decarboxylase, gene pyrF (HPSH_00025), UniProt B2UW09, EC 4.1.1.23
  orotidine 5'-phosphate + H(+) = UMP + CO2 [RHEA:11596]
  Function: Catalyzes the decarboxylation of orotidine 5'-monophosphate (OMP) to uridine 5'-monophosphate (UMP).
  Evidence for the pathway: by sequence model

Pathway: UMP biosynthesis via de novo pathway (pyrimidine metabolism) in Helicobacter pylori (strain Shi470).
